2',3'-cyclic AMP
Homo sapiens, Comparative Toxicogenomics Database, MeSH C010565

Effects on cell and tissue processes:
- [sodium arsenite affects adenosine metabolic process] which results in increased abundance of 2',3'-cyclic AMP, in Hep G2 Cells (PMID 38734222)
- [Isoniazid affects purine nucleotide metabolic process] which results in decreased abundance of 2',3'-cyclic AMP, in Hep G2 Cells (PMID 40015660)
